Organisms with evidence: Mycolicibacterium smegmatis, Mycobacterium tuberculosis H37Rv, Mycobacterium tuberculosis CDC1551
Source: MetaCyc
The source copy stores no step order; order and directions below are inferred from shared metabolites.

Steps:
1. GDP-α-D-mannose + a 1-phosphatidyl-1D-myo-inositol => a 2-O-(α-D-mannosyl)-1-phosphatidyl-1D-myo-inositol + GDP + H+ (EC 2.4.1.345)
   enzyme: phosphatidylinositol 2-α-mannosyltransferase [Mycobacterium smegmatis], encoded by pimA (A0A0D6I2A7)
2. GDP-α-D-mannose + a 2-O-(α-D-mannosyl)-1-phosphatidyl-1D-myo-inositol => a 2,6-di-O-(α-D-mannosyl)-1-phosphatidyl-1D-myo-inositol + GDP + H+ (EC 2.4.1.346)
   enzyme: phosphatidyl-myo-inositol dimannoside synthase [Mycobacterium tuberculosis], encoded by pimB (Rv0557); located in cytosol
3. an acyl-CoA + a 2,6-di-O-(α-D-mannosyl)-1-phosphatidyl-1D-myo-inositol => a 2-O-(6-O-acyl-α-D-mannosyl)-6-O-(α-D-mannosyl)-1-phosphatidyl-1D-myo-inositol + coenzyme A (EC 2.3.1.265)
   enzyme: phosphatidylinositol dimannoside acyltransferase [Mycobacterium tuberculosis], encoded by P9WMB5 (Rv2611c); located in cytosol, inner membrane (sensu Actinobacteria)
4. an acyl-CoA + a 2-O-(α-D-mannosyl)-1-phosphatidyl-1D-myo-inositol => a 2-O-(6-O-acyl-α-D-mannosyl)-1-phosphatidyl-1D-myo-inositol + coenzyme A (EC 2.3.1.265)
   enzyme: phosphatidylinositol mannoside acyltransferase [Mycobacterium tuberculosis], encoded by P9WMB5 (Rv2611c); located in cytosol, inner membrane (sensu Actinobacteria)
   follows step 1
5. GDP-α-D-mannose + a 2-O-(6-O-acyl-α-D-mannosyl)-1-phosphatidyl-1D-myo-inositol => a 2-O-(6-O-acyl-α-D-mannosyl)-6-O-(α-D-mannosyl)-1-phosphatidyl-1D-myo-inositol + GDP + H+ (EC 2.4.1.346)
   enzyme: phosphatidyl-myo-inositol dimannoside synthase [Mycobacterium tuberculosis], encoded by pimB (Rv0557); located in cytosol
6. GDP-α-D-mannose + a 2-O-(6-O-acyl-α-D-mannosyl)-6-O-(α-D-mannosyl)-1-phosphatidyl-1D-myo-inositol => a 2-O-(6-O-acyl-α-D-mannosyl)-6-O-[α-D-mannosyl-(1→6)-α-D-mannosyl]-1-phosphatidyl-1D-myo-inositol + GDP + H+ (EC 2.4.1.M20)
   enzyme: phosphatidylinositol dimannoside mannosyltransferase [Mycobacterium tuberculosis], encoded by pimC (MT1800)
   follows step 3
7. trans,octacis-decaprenylphospho-β-D-mannose + a 2-O-(6-O-acyl-α-D-mannosyl)-6-O-[α-D-mannosyl-(1→6)-α-D-mannosyl-(1→6)-α-D-mannosyl]-1-phosphatidyl-1D-myo-inositol => a 2-O-(6-O-acyl-α-D-mannosyl)-6-O-[α-D-mannosyl-(1→2)-α-D-mannosyl-(1→6)-α-D-mannosyl-(1→6)-α-D-mannosyl]-1-phosphatidyl-1D-myo-inositol + trans,octacis-decaprenyl phosphate + H+ (EC 2.4.1.M23)
   enzyme: phosphatidylinositol tetramannoside α-(1-2)-mannosyltransferase [Mycobacterium tuberculosis], encoded by pimE (Rv1159); located in inner membrane (sensu Actinobacteria)
   follows step 10, 9
8. trans,octacis-decaprenylphospho-β-D-mannose + a 2-O-(6-O-acyl-α-D-mannosyl)-6-O-[α-D-mannosyl-(1→2)-α-D-mannosyl-(1→6)-α-D-mannosyl-(1→6)-α-D-mannosyl]-1-phosphatidyl-1D-myo-inositol => a 2-O-(6-O-acyl-α-D-mannosyl)-6-O-[α-D-mannosyl-(1→2)-α-D-mannosyl-(1→2)-α-D-mannosyl-(1→6)-α-D-mannosyl-(1→6)-α-D-mannosyl]-1-phosphatidyl-1D-myo-inositol + trans,octacis-decaprenyl phosphate + H+ (EC 2.4.1.M21)
   no enzyme is linked to this step in the database
   follows step 9
9. trans,octacis-decaprenyl phosphate + GDP-α-D-mannose => trans,octacis-decaprenylphospho-β-D-mannose + GDP (EC 2.4.1.M22)
   enzyme: polyprenyl-phosphate β-D-mannosyltransferase [Mycobacterium tuberculosis], encoded by ppm1 (Rv2051c); located in inner membrane (sensu Actinobacteria), cytosol, cell wall (sensu Actinobacteria)
   follows step 10, 7
10. trans,octacis-decaprenylphospho-β-D-mannose + a 2-O-(6-O-acyl-α-D-mannosyl)-6-O-[α-D-mannosyl-(1→6)-α-D-mannosyl]-1-phosphatidyl-1D-myo-inositol => a 2-O-(6-O-acyl-α-D-mannosyl)-6-O-[α-D-mannosyl-(1→6)-α-D-mannosyl-(1→6)-α-D-mannosyl]-1-phosphatidyl-1D-myo-inositol + trans,octacis-decaprenyl phosphate + H+ (EC 2.4.1.M24)
   no enzyme is linked to this step in the database
   follows step 6

Genes (6): pimA, pimB, P9WMB5, pimC, pimE, ppm1

Pathway name: phosphatidylinositol mannoside biosynthesis

Identifier: PWY-7885
Pathway class: Glycolipid Biosynthesis
Expected taxonomic range: Corynebacterineae
